Leptin (gene LEP, UniProt P41159, HMDBP02582, locus 7q31.3); also called Obese protein, Obesity factor

Organism: Homo sapiens
Type: enzyme
Location: Secreted
General function: Involved in hormone activity
Specific function: May function as part of a signaling pathway that acts to regulate the size of the body fat depot. An increase in the level of LEP may act directly or indirectly on the CNS to inhibit food intake and/or regulate energy expenditure as part of a homeostatic mechanism to maintain constancy of the adipose mass
Domains: Leptin (PF02024)

Associated metabolites:
Androstenedione (PMID 11824514)

Gene Ontology:
Component: extracellular region
Function: protein binding; receptor binding; binding; hormone activity
Process: regulation of biological process; biological regulation; regulation of cellular process; signal transduction

References:
PMID 15489334, PMID 10428856, PMID 7984236, PMID 7789654, PMID 8626726, PMID 7499240, PMID 8621021, PMID 9166907, PMID 9144295, PMID 9500540